Pathway figure: Protein trafficking of pericellular proteases
Paper: Pericellular proteolysis in cancer. Lisa Sevenich, et al. Genes Dev. 2014 Nov 1;28(21):2331-2347. PMC4215179, F1
Candidate Homo sapiens genes, from OCR of the figure and alias matching: MMP2, MMP9, AN

Caption: Protein trafficking of pericellular proteases. Pericellular proteases are synthesized in the endoplasmic reticulum (ER) and transported through the Golgi complex to the trans-Golgi-network (TGN). (1) Membrane-associated proteases are activated by furin in the TGN and reach the cell surface as active proteases. (2) Alternatively, membrane-associated proteases can be transported to the cell surface as inactive precursor proteins and are proteolytically activated in the pericellular space. (3) Classically secreted proteases are transported to the plasma membrane (PM) through the constitutive secretory pathway and are proteolytically activated in the pericellular space following secretion. Proteases that are typically localized to endosomes or lysosomes can be transported to the extracellular space through alternative trafficking via the secretory pathway (4) or through lysosomal exocytosis (5). Lysosomal proteases that reach the extracellular space via the secretory pathway are secreted as proenzymes and require proteolytic activation, while proteases that trafficked through the lysosome are activated within the lysosome and secreted as active enzymes. Secreted proteases can be tethered to the PM through interacting partners such as CD44, integrins, or annexin II (An II) (6) or through binding to ECM components (7). (8) Some secreted proteases are bound to specific receptors; e.g., uPA binds to uPAR. (9) Proteases can also be released through exosomes that originate from multivesicular bodies (MVBs), which leads to secretion into the extracellular space or transfer to adjacent cells. Accumulation or localized release of pericellular proteases is associated with PM microdomains such as invadopodia (actin-rich protrusions) (10) or caveolae (a subset of lipid rafts) (11), which are represented at higher magnification in the bottom panels.
